A signalling pathway of CB2R-mediated reduction of VTA DA neuronal excitability
Mechanisms of cannabinoid CB2 receptor-mediated reduction of dopamine neuronal excitability in mouse ventral tegmental area. Zegang Ma, et al. EBioMedicine. 2019 Apr;42:225-237. PMC6491419, F1
